serotonin(out) = serotonin(in)
Rhea reaction RHEA:73867

Left side:
- serotonin [serotonin(1+)] (outside): CHEBI:350546; formula C10H13N2O, charge 1; SMILES [NH3+]CCc1c[nH]c2ccc(O)cc12
Right side:
- serotonin [serotonin(1+)] (inside): CHEBI:350546; formula C10H13N2O, charge 1; SMILES [NH3+]CCc1c[nH]c2ccc(O)cc12
Reaction SMILES (left to right): [NH3+]CCC1=CNC2=CC=C(O)C=C12>>[NH3+]CCC1=CNC2=CC=C(O)C=C12
Status: approved, transport across a membrane, chemically balanced.
Cross-references: Reactome R-HSA-380586.4; Reactome R-HSA-727740.3; Reactome R-HSA-727768.3

Enzymes curated in Swiss-Prot (21 proteins, 7 organisms):
- Homo sapiens (Human): SLC22A2, Solute carrier family 22 member 2 (O15244; experimental; PMID:16581093, PMID:9687576); SLC22A1, Solute carrier family 22 member 1 (O15245; experimental; PMID:12439218, PMID:24961373, PMID:35469921); SLC22A3, Solute carrier family 22 member 3 (O75751; experimental; PMID:10196521, PMID:20858707); SLC29A4, Equilibrative nucleoside transporter 4 (Q7RTT9; experimental; PMID:15448143, PMID:17121826, PMID:20592246, PMID:20858707); SLC29A3, Equilibrative nucleoside transporter 3 (Q9BZD2; experimental; PMID:19164483)
- Mus musculus (Mouse): Slc22a1, Solute carrier family 22 member 1 (O08966; experimental; PMID:24961373, PMID:35469921); Slc22a2, Solute carrier family 22 member 2 (O70577; by similarity); Slc29a4, Equilibrative nucleoside transporter 4 (Q8R139; experimental; PMID:23255610); Slc29a3, Equilibrative nucleoside transporter 3 (Q99P65; by similarity); Slc22a3, Solute carrier family 22 member 3 (Q9WTW5; experimental; PMID:18513366)
- Rattus norvegicus (Rat): Slc22a3, Solute carrier family 22 member 3 (O88446; experimental; PMID:16581093); Slc22a1, Solute carrier family 22 member 1 (Q63089; experimental; PMID:15662044, PMID:16581093, PMID:9776363); Slc29a3, Equilibrative nucleoside transporter 3 (Q80WK7; by similarity); Slc22a2, Solute carrier family 22 member 2 (Q9R0W2; experimental; PMID:16581093, PMID:9812985)
- Bos taurus (Bovine): SLC29A3, Equilibrative nucleoside transporter 3 (A1A4N1; by similarity); SLC22A1, Solute carrier family 22 member 1 (A7MBE0; by similarity)
- Oryctolagus cuniculus (Rabbit): SLC22A1, Solute carrier family 22 member 1 (O77504; by similarity); SLC22A2, Solute carrier family 22 member 2 (Q8MJI6; by similarity)
- Pongo abelii (Sumatran orangutan) (Pongo pygmaeus abelii): SLC22A2, Solute carrier family 22 member 2 (Q5R5H7; by similarity)
- Sus scrofa (Pig): SLC22A2, Solute carrier family 22 member 2 (O02713; by similarity); SLC22A1, Solute carrier family 22 member 1 (Q863T6; by similarity)

Literature: PMID:19164483, PMID:16581093, PMID:16873718
